Protein: Ank3 (ankyrin 3, epithelial)
Species: Mus musculus
Database: PhosphoSitePlus regulatory sites
Protein type: Adaptor/scaffold; Motility/polarity/chemotaxis
UniProt: XP_006513193

Modified sites with a known effect (2):
- S1982 phosphorylation: PKSDKGHsPEDDWTE | function: molecular association, regulation; protein conformation | process: neural plasticity; signaling pathway regulation | protein binding: SPTBN4 (induced) | note: targeting of SPTBN4 into the palasma membrane is reduced in S1982A mutatnt | PMID 31451636
- S2619 phosphorylation: SQSSTSSsPEKVLTE | function: molecular association, regulation; protein conformation | process: neural plasticity; signaling pathway regulation | protein binding: SPTBN4 (induced) | note: targeting of SPTBN4 into the palasma membrane is reduced in S1982A mutatnt | PMID 31451636
